PABPN1: pathway-derived functional interactions
Reactome functional interaction network. Organism: Homo sapiens.

- PABPN1 is acted on by [catalysis, same complex, shared input] CLP1, CPSF6, CPSF7, NUDT21, PCF11.
- PABPN1 is acted on by [expression control] IRF3.
- PABPN1 is functionally linked, without direction, to [same complex, shared input] ALYREF, C1D, CHTOP, CPSF1, CPSF2, CPSF3, CPSF4, CSTF1, CSTF2, CSTF2T, CSTF3, DDX39A, DDX39B, DIS3, DIS3L2, EIF4A1, EIF4A2, EIF4A3, EIF4B, EIF4E, EIF4G1, EXOSC1, EXOSC10, EXOSC2, EXOSC3, EXOSC4, EXOSC5, EXOSC6, EXOSC7, EXOSC8, EXOSC9, FIP1L1, MPHOSPH6, MTREX, NCBP1, NCBP2, PABPC1, PAIP1, PAPOLA, PAPOLG, POLDIP3, RBM26, RBM27, SARNP, SYMPK, THOC1, THOC2, THOC3, THOC5, THOC6, THOC7, WDR33, YTHDC1, YTHDC2, ZC3H11A, ZC3H3.
- PABPN1 is functionally linked, without direction, to [same complex] AQR, BCAS2, BUD31, CASC3, CCAR1, CD2BP2, CDC40, CDC5L, CHERP, CRNKL1, CTNNBL1, CWC15, CWC22, CWC25, CWC27, DDX23, DDX42, DDX46, DDX5, DHX15, DHX16, DHX38, DHX9, DNAJC8, EFTUD2, ELAVL1, ELAVL2, FUS, GPKOW, GTF2F1, GTF2F2, HNRNPA0, HNRNPA1, HNRNPA2B1, HNRNPA3, HNRNPC, HNRNPD, HNRNPF, HNRNPH1, HNRNPH2, HNRNPK, HNRNPL, HNRNPM, HNRNPR, HNRNPU, HNRNPUL1, HSPA8, ISY1, MAGOH, MAGOHB, PCBP1, PCBP2, PHF5A, PLRG1, POLR2A, POLR2B, POLR2C, POLR2D, POLR2E, POLR2F, POLR2G, POLR2H, POLR2I, POLR2J, POLR2K, POLR2L, PPIE, PPIL1, PQBP1, PRCC, PRPF19, PRPF6, PRPF8, PTBP1, PUF60, RBM17, RBM22, RBM5, RBM8A, RBMX, RNPS1, SF3A1, SF3A2, SF3A3, SF3B1, SF3B2, SF3B3, SF3B4, SF3B5, SF3B6, SLU7, SMNDC1, SNRNP200, SNRNP40, SNRPA1, SNRPB, SNRPB2, SNRPD1, SNRPD2, SNRPD3, SNRPE, SNRPF, SNRPG, SNRPN, SNW1, SRRM1, SRRM2, SRRT, SRSF1, SRSF11, SRSF2, SRSF3, SRSF4, SRSF5, SRSF6, SRSF7, SRSF9, SUGP1, TXNL4A, U2AF1, U2AF1L4, U2AF2, U2SURP, UPF3B, WBP11, XAB2, YBX1, ZFC3H1.